NVP-AEW541
Mus musculus, Comparative Toxicogenomics Database, MeSH C501177

Interactions in context:
- NVP-AEW541 inhibits the reaction [IGF1 protein results in increased phosphorylation of IGF1R protein] (PMID 27734117)
- [Simvastatin co-treated with NVP-AEW541] inhibits the reaction [IGF1 protein results in increased phosphorylation of IGF1R protein] (PMID 27734117)

Effects on cell and tissue processes:
- NVP-AEW541 promotes the reaction [Simvastatin results in increased cell death], in Myoblasts, Cell Line (PMID 27734117)
- NVP-AEW541 results in increased cell death, in Myoblasts, Cell Line (PMID 27734117)
- Simvastatin promotes the reaction [NVP-AEW541 results in increased cell death], in Myoblasts, Cell Line (PMID 27734117)
- NVP-AEW541 results in increased positive regulation of cell death, in Mammary Glands, Animal, Cells, Cultured (PMID 25330770)
